Punicoyl-Lipid (cpd36726) in ModelSEED biochemistry

formula C18H29OR, charge 0; SMILES *C(=O)CCCCCCC\C=C/C=C/C=C\CCCC

Synonyms: a (9Z,11E,13Z)-octadeca-9,11,13-trienoyl-containing glycerolipid; a [glycerolipid]-(9Z,11E,13Z)-octadeca-9,11,13-trienoate; a [glycerolipid]-(9Z,11E,13Z)-octadecatrienoate; a [glycerolipid]-punicate; a punicoyl-[glycerolipid]

MetaCyc Punicoyl-Lipid; ChEBI 88259

Formed in:
- O2 + 2 H+ + 2 FERROCYTOCHROME-B5 + Linoleoyl-groups <=> 2 H2O + 2 FERRICYTOCHROME-B5 + Punicoyl-Lipid (rxn40738, EC 1.14.19.16)
- O2 + 2 H+ + Linoleoyl-groups + 2 Fe(II)-[cytochrome b5] <=> 2 H2O + Punicoyl-Lipid + 2 Fe(III)-[cytochrome b5] (rxn52302)